(4Z,15Z)-bilirubin IXalpha C8-beta-D-glucuronoside + UDP-alpha-D-glucuronate = (4Z,15Z)-bilirubin IXalpha C8,C12-beta-D-bisglucuronoside + UDP
Rhea reaction RHEA:79071

Participants:
- (4Z,15Z)-bilirubin IXalpha C8-beta-D-glucuronoside [(4Z,15Z)-bilirubin IXα C8-β-D-glucuronoside(2−)]: CHEBI:229704; formula C39H42N4O12, charge -2; SMILES C=CC1=C(C)/C(=C/c2[nH]c(Cc3[nH]c(/C=C4\NC(=O)C(C)=C4C=C)c(C)c3CCC(=O)O[C@@H]3O[C@H](C(=O)[O-])[C@@H](O)[C@H](O)[C@H]3O)c(CCC(=O)[O-])c2C)NC1=O
- UDP-alpha-D-glucuronate [UDP-α-D-glucuronate(3−)]: CHEBI:58052; formula C15H19N2O18P2, charge -3; SMILES O=C([O-])[C@H]1O[C@H](OP(=O)([O-])OP(=O)([O-])OC[C@H]2O[C@@H](n3ccc(=O)[nH]c3=O)[C@H](O)[C@@H]2O)[C@H](O)[C@@H](O)[C@@H]1O
- (4Z,15Z)-bilirubin IXalpha C8,C12-beta-D-bisglucuronoside [(4Z,15Z)-bilirubin IXα C8,C12-β-D-bisglucuronoside(2−)]: CHEBI:229706; formula C45H50N4O18, charge -2; SMILES C=CC1=C(C)/C(=C/c2[nH]c(Cc3[nH]c(/C=C4\NC(=O)C(C)=C4C=C)c(C)c3CCC(=O)O[C@@H]3O[C@H](C(=O)[O-])[C@@H](O)[C@H](O)[C@H]3O)c(CCC(=O)O[C@@H]3O[C@H](C(=O)[O-])[C@@H](O)[C@H](O)[C@H]3O)c2C)NC1=O
- UDP [UDP(3−)]: CHEBI:58223; formula C9H11N2O12P2, charge -3; SMILES O=c1ccn([C@@H]2O[C@H](COP(=O)([O-])OP(=O)([O-])[O-])[C@@H](O)[C@H]2O)c(=O)[nH]1
Reaction SMILES (left to right): C=CC1=C(C)/C(=C/C2=C(C)C(CCC(=O)[O-])=C(CC3=C(CCC(=O)O[C@@H]4O[C@H](C(=O)[O-])[C@@H](O)[C@H](O)[C@H]4O)C(C)=C(/C=C4\NC(=O)C(C)=C4C=C)N3)N2)NC1=O.O=C1C=CN([C@@H]2O[C@H](COP(=O)([O-])OP(=O)([O-])O[C@H]3O[C@H](C(=O)[O-])[C@@H](O)[C@H](O)[C@H]3O)[C@@H](O)[C@H]2O)C(=O)N1>>C=CC1=C(C)/C(=C/C2=C(C)C(CCC(=O)O[C@@H]3O[C@H](C(=O)[O-])[C@@H](O)[C@H](O)[C@H]3O)=C(CC3=C(CCC(=O)O[C@@H]4O[C@H](C(=O)[O-])[C@@H](O)[C@H](O)[C@H]4O)C(C)=C(/C=C4\NC(=O)C(C)=C4C=C)N3)N2)NC1=O.O=C1C=CN([C@@H]2O[C@H](COP(=O)([O-])OP(=O)([O-])[O-])[C@@H](O)[C@H]2O)C(=O)N1
Status: approved, chemically balanced.
Gene Ontology function: GO:0015020 glucuronosyltransferase activity
Specific form of: glucuronate acceptor + UDP-alpha-D-glucuronate = acceptor beta-D-glucuronoside + UDP + H(+) (RHEA:21032)

Enzymes curated in Swiss-Prot (3 proteins, 3 organisms):
- Homo sapiens (Human): UGT1A1, UDP-glucuronosyltransferase 1A1 (P22309; physiological direction left-to-right; experimental; PMID:24525562)
- Mus musculus (Mouse): Ugt1a1, UDP-glucuronosyltransferase 1A1 (Q63886; physiological direction left-to-right; by similarity)
- Rattus norvegicus (Rat): Ugt1a1, UDP-glucuronosyltransferase 1A1 (Q64550; physiological direction left-to-right; by similarity)

Literature: PMID:7945246, PMID:24525562, PMID:20668247, PMID:1898728
